MNXR151744: R group transport into the mitochondria

Reaction: Rtotal3crn c [side 1] = Rtotal3crn c [side 2]
Mass and charge balanced. Transport between compartments.
Compounds:
- Rtotal3crn c (MNXM727533; biggM:Rtotal3crn), C8H14NO4*, charge 0, SMILES [*]C(=O)O[C@H](CC(=O)[O-])C[N+](C)(C)C

The same reaction in each source database:
- BiGG RTOTAL3CRNt (R group transport into the mitochondria): Rtotal3crn c [mitochondrion] = Rtotal3crn c [cytosol]
